Physiome JSim model: ATPase_BISEN_0

MODEL NUMBER: 0407 MODEL NAME: ATPase_BISEN SHORT DESCRIPTION: Modeling ATP hydrolysis. % PHIs J_H = (0 + 1*J_ATPASE_A) / VWater_A; J_M = (0) / VWater_A; J_K = (0) / VWater_A; Phi_H = J_H - sum( h_A*f(ii)'./(Kh(ii).*P(ii)) ); Phi_M = -sum( m_A*f(ii)'./(Km(ii).*P(ii)) ); Phi_K = J_K -sum( k_A*f(ii)'./(Kk(ii).*P(ii)) ); % ALPHAs aH = 1 + pHBpH; aM = 1 + pMBpM; aK = 1 + pKBpK; % ADDITIONAL BUFFER for [H+] aH = 1 + pHBpH + BX(1)/K_BX(1)/(1+h_A/K_BX(1))^2; % M % DENOMINATOR D = aH*pKBpM*pMBpK + aK*pHBpM*pMBpH + aM*pHBpK*pKBpH - ... aM*aK*aH - pHBpK*pKBpM*pMBpH - pHBpM*pMBpK*pKBpH; % DERIVATIVES for H,Mg,K f(4,:) = ( (pKBpM*pMBpK - aM*aK)*Phi_H + ... (aK*pHBpM - pHBpK*pKBpM)*Phi_M + ... (aM*pHBpK - pHBpM*pMBpK)*Phi_K ) / D; f(5,:) = ( (aK*pMBpH - pKBpH*pMBpK)*Phi_H + ... (pKBpH*pHBpK - aH*aK)*Phi_M + ... (aH*pMBpK - pHBpK*pMBpH)*Phi_K ) / D; f(6,:) = ( (aM*pKBpH - pKBpM*pMBpH)*Phi_H + ... (aH*pKBpM - pKBpH*pHBpM)*Phi_M + ... (pMBpH*pHBpM - aH*aM)*Phi_K ) / D;
%% ELECTROPHYS EQUATIONS %% FLUX VECTOR: J = [ J_ATPASE_A]; DETAILED DESCRIPTION: ATP Hydrolysis (EC 3.6.1.32): [ATP] + [H2O] <-> [ADP] + [Pi] + [H+] The hydrolysis of ATP within the cytosol in the presence of ATPase, acts as the primary source of ATP degredation in the cell. ATP hydrolysis provides energy for actomyosin contraction.
Model generated from The Biochemical Simulation Environment (BISEN).
SHORTCOMINGS/GENERAL COMMENTS: - Specific inadequacies or next level steps
KEY WORDS: TCA, ATP, ADP ,ATPase, enzyme, BISEN, Cardiac grid, proton, inorganic phosphate, hydrolysis, magnesium, potassium, Gibbs free energy, thermodynamics, Matlab
REFERENCES: J. Vanlier, F. Wu, F. Qi, K. C. Vinnakota, Y. Han, R. K. Dash, F. Yang, D. A. Beard; BISEN: Biochemical Simulation Environment, Bioinformatics, Volume 25, Issue 6, 15 March 2009, Pages 836–837, https://doi.org/10.1093/bioinformatics/btp069
http://virtualrat.org/software/bisen
REVISION HISTORY: Original Author : CHristmas Date: 18mar06 Revised by: Date:1 : description of revision
When citing JSim please use this reference: Butterworth E, Jardine BE, Raymond GM, Neal ML, Bassingthwaighte JB. JSim, an open-source modeling system for data analysis [v3; ref status: indexed, http://f1000r.es/3n0] F1000Research 2014, 2:288 (doi: 10.12688/f1000research.2-288.v3)


Rules and equations
- RT = 8.31446 * T
- d(ATP)/dt = J_ATPase * (-1) * 0.0166667
- d(ADP)/dt = J_ATPase * 0.0166667
- d(Pi)/dt = J_ATPase * 0.0166667
- d(H)/dt = ((pKBpM * pMBpK - a_Mg * a_K) * Phi_H + (a_K * pHBpM - pHBpK * pKBpM) * Phi_Mg + (a_Mg * pHBpK - pHBpK * pKBpM) * Phi_K) / Denom * 0.0166667
- d(Mg)/dt = ((a_K * pMBpH - pKBpH * pMBpK) * Phi_H + (pKBpH * pHBpK - a_H * a_K) * Phi_Mg + (a_H * pMBpK - pHBpK * pMBpH) * Phi_K) / Denom * 0.0166667
- d(K)/dt = ((a_Mg * pKBpH - pKBpM * pMBpH) * Phi_H + (a_H * pKBpM - pKBpH * pHBpM) * Phi_Mg + (pMBpH * pHBpM - a_H * a_Mg) * Phi_K) / Denom * 0.0166667
- d(Cl)/dt = 0
- I = (1 * H + 4 * Mg + 1 * K + 1 * Cl) * 0.5
- alpha_H = T^2 / 1 * (-1.28466e-05) + T^3 / 1 * 9.90399e-08
- alpha_K = 1.10708 - T / 1 * 0.00154508 + 1e-06 * T^2 / 1 * 5.95584
- RTalpha = alpha_K * RT
- drG_Icorr = RTalpha * I^0.5 / (1 + I^0.5 * 1.6)
- dfH_Icorr = alpha_H * I^0.5 / (1 + I^0.5 * 1.6) * 1
- pKa_Icorr = alpha_K * (0.209984 - I^0.5 / (1 + I^0.5 * 1.6)) * 0.434292
- dfHpKa_Icorr = alpha_H * (I^0.5 / (1 + I^0.5 * 1.6) - 0.209984)
- pKh_ADP = pKh_ADP0 + pKa_Icorr * z1_ADP + (1 / T + 1 / T0) * dHKh_ADP * 1 / R * 0.434292
- pKm_ADP = pKm_ADP0 + pKa_Icorr * z2_ADP + (1 / T + 1 / T0) * dHKm_ADP * 1 / R * 0.434292
- pKk_ADP = pKk_ADP0 + pKa_Icorr * z3_ADP + (1 / T + 1 / T0) * dHKk_ADP * 1 / R * 0.434292
- Kh_ADP = 10^(pKh_ADP * (-1))
- Km_ADP = 10^(pKm_ADP * (-1))
- Kk_ADP = 10^(pKk_ADP * (-1))
- z1_ATP = 1 + ATP_valence^2 - (1 + ATP_valence)^2
- z2_ATP = 4 + ATP_valence^2 - (2 + ATP_valence)^2
- z3_ATP = 1 + ATP_valence^2 - (1 + ATP_valence)^2
- dHKh_ATP = dHKh_ATP0 + dfHpKa_Icorr * z1_ATP
- dHKm_ATP = dHKm_ATP0 + dfHpKa_Icorr * z2_ATP
- dHKk_ATP = dHKk_ATP0 + dfHpKa_Icorr * z3_ATP
- pKh_ATP = pKh_ATP0 + pKa_Icorr * z1_ATP + (1 / T + 1 / T0) * dHKh_ATP * 1 / R * 0.434292
- z1_Pi = 1 + Pi_valence^2 - (1 + Pi_valence)^2
- z2_Pi = 4 + Pi_valence^2 - (2 + Pi_valence)^2
- z3_Pi = 1 + Pi_valence^2 - (1 + Pi_valence)^2
- dHKh_Pi = dHKh_Pi0 + dfHpKa_Icorr * z1_Pi
- dHKm_Pi = dHKm_Pi0 + dfHpKa_Icorr * z2_Pi
- pKm_ATP = pKm_ATP0 + pKa_Icorr * z2_ATP + (1 / T + 1 / T0) * dHKm_ATP * 1 / R * 0.434292
- pKk_ATP = pKk_ATP0 + pKa_Icorr * z3_ATP + (1 / T + 1 / T0) * dHKk_ATP * 1 / R * 0.434292
- Kh_ATP = 10^(pKh_ATP * (-1))
- Km_ATP = 10^(pKm_ATP * (-1))
- Kk_ATP = 10^(pKk_ATP * (-1))
- dHKk_Pi = dHKk_Pi0 + dfHpKa_Icorr * z3_Pi
- pKh_Pi = pKh_Pi0 + pKa_Icorr * z1_Pi + (1 / T + 1 / T0) * dHKh_Pi * 1 / R * 0.434292
- pKm_Pi = pKm_Pi0 + pKa_Icorr * z2_Pi + (1 / T + 1 / T0) * dHKm_Pi * 1 / R * 0.434292
- pKk_Pi = pKk_Pi0 + pKa_Icorr * z3_Pi + (1 / T + 1 / T0) * dHKk_Pi * 1 / R * 0.434292
- Kh_Pi = 10^(pKh_Pi * (-1))
- Km_Pi = 10^(pKm_Pi * (-1))
- Kk_Pi = 10^(pKk_Pi * (-1))
- drG_ATPase = drG_ATP0 * (-1) - drG_H2O + drG_ADP0 + drG_Pi0 + drG_H
- dfH_ATPase = dfH_ATP0 * (-1) - dfH_H20 + dfH_ADP0 + dfH_Pi0 + dfH_H
- Nh_ATPase = ATP_valence^2 * (-1) + ADP_valence^2 + Pi_valence^2 + 1
- z1_ADP = 1 + ADP_valence^2 - (1 + ADP_valence)^2
- z2_ADP = 4 + ADP_valence^2 - (2 + ADP_valence)^2
- z3_ADP = 1 + ADP_valence^2 - (1 + ADP_valence)^2
- dHKh_ADP = dHKh_ADP0 + dfHpKa_Icorr * z1_ADP
- dHKm_ADP = dHKm_ADP0 + dfHpKa_Icorr * z2_ADP
- drG_ATPaseIcorr = drG_ATPase - drG_Icorr * Nh_ATPase * 0.001
- dHKk_ADP = dHKk_ADP0 + dfHpKa_Icorr * z3_ADP
- dfH_ATPaseIcorr = dfH_ATPase + dfH_Icorr * Nh_ATPase
- P_ATP = 1 + H / Kh_ATP + Mg / Km_ATP + K / Kk_ATP
- P_ADP = 1 + H / Kh_ADP + Mg / Km_ADP + K / Kk_ADP
- P_Pi = 1 + H / Kh_Pi + Mg / Km_Pi + K / Kk_Pi
- Keq_ATPase = exp(drG_ATPaseIcorr / RT * (-1000)) * P_ADP * P_Pi / P_ATP / H * c0
- J_ATPase = k1_ATPase * (ATP - ADP / c0 * Pi / Keq_ATPase) * 60
- pHBpM = H * ATP / Kh_ATP / (Km_ATP * P_ATP^2) * (-1) - H * ADP / Kh_ADP / (Km_ADP * P_ADP^2) - H * Pi / Kh_Pi / (Km_Pi * P_Pi^2)
- pHBpK = H * ATP / Kh_ATP / (Kk_ATP * P_ATP^2) * (-1) - H * ADP / Kh_ADP / (Kk_ADP * P_ADP^2) - H * Pi / Kh_Pi / (Kk_Pi * P_Pi^2)
- pHBpH = (1 + Mg / Km_ATP + K / Kk_ATP) * ATP / (Kh_ATP * P_ATP^2) + (1 + Mg / Km_ADP + K / Kk_ADP) * ADP / (Kh_ADP * P_ADP^2) + (1 + Mg / Km_Pi + K / Kk_Pi) * Pi / (Kh_Pi * P_Pi^2)
- pMBpH = Mg * ATP / Km_ATP / (Kh_ATP * P_ATP^2) * (-1) - Mg * ADP / Km_ADP / (Kh_ADP * P_ADP^2) - Mg * Pi / Km_Pi / (Kh_Pi * P_Pi^2)
- pMBpK = Mg * ATP / Km_ATP / (Kk_ATP * P_ATP^2) * (-1) - Mg * ADP / Km_ADP / (Kk_ADP * P_ADP^2) - Mg * Pi / Km_Pi / (Kk_Pi * P_Pi^2)
- pMBpM = (1 + H / Kh_ATP + K / Kk_ATP) * ATP / (Km_ATP * P_ATP^2) + (1 + H / Kh_ADP + K / Kk_ADP) * ADP / (Km_ADP * P_ADP^2) + (1 + H / Kh_Pi + K / Kk_Pi) * Pi / (Km_Pi * P_Pi^2)
- pKBpH = K * ATP / Kk_ATP / (Kh_ATP * P_ATP^2) * (-1) - K * ADP / Kk_ADP / (Kh_ADP * P_ADP^2) - K * Pi / Kk_Pi / (Kh_Pi * P_Pi^2)
- pKBpM = K * ATP / Kk_ATP / (Km_ATP * P_ATP^2) * (-1) - K * ADP / Kk_ADP / (Km_ADP * P_ADP^2) - K * Pi / Kk_Pi / (Km_Pi * P_Pi^2)
- pKBpK = (1 + H / Kh_ATP + Mg / Km_ATP) * ATP / (Kk_ATP * P_ATP^2) + (1 + H / Kh_ADP + Mg / Km_ADP) * ADP / (Kk_ADP * P_ADP^2) + (1 + H / Kh_Pi + Mg / Km_Pi) * Pi / (Kk_Pi * P_Pi^2)
- J_H = J_ATPase
- Phi_H = J_H + H * J_ATPase / (Kh_ATP * P_ATP) - H * J_ATPase / (Kh_ADP * P_ADP) - H * J_ATPase / (Kh_Pi * P_Pi)
- Phi_Mg = J_Mg + Mg * J_ATPase / (Km_ATP * P_ATP) - Mg * J_ATPase / (Km_ADP * P_ADP) - Mg * J_ATPase / (Km_Pi * P_Pi)
- Phi_K = J_K + K * J_ATPase / (Kk_ATP * P_ATP) - K * J_ATPase / (Kk_ADP * P_ADP) - K * J_ATPase / (Kk_Pi * P_Pi)
- a_H = 1 + pHBpH
- a_Mg = 1 + pMBpM
- a_K = 1 + pKBpK
- Denom = a_H * pKBpM * pMBpK + a_K * pHBpM * pMBpH + a_Mg * pHBpK * pKBpH - a_Mg * a_K * a_H - pHBpK * pKBpM * pMBpH - pHBpM * pMBpK * pKBpH

Parameters
pKh_ATP0 = 6.71; Buffer0 = 0; dHKm_ATP0 = -18; H0 = 1e-07 M; dHKk_Pi0 = 0; drG_H = 0 kJ/mol; Cl0 = 70 mM; T0 = 298.15 K; dfH_ADP0 = -2626.54 kJ/mol; Pi_valence = -2; Pi0 = 0 mM; dfH_Pi0 = -1299 kJ/mol
pKk_Pi0 = 0.5; dHKk_ADP0 = 0; dHKh_ATP0 = -2; ATP_valence = -4; drG_Pi0 = -1096.1 kJ/mol; k1_ATPase = 0.1 1/s; drG_H2O = -237.19 kJ/mol; pKm_ADP0 = 3.29; drG_ATP0 = -2768.1 kJ/mol; ADP0 = 0 mM; dfH_H20 = -285.83 kJ/mol; Pi M
pKk_ATP0 = 1.17; ADP M; pKh_ADP0 = 6.496; dHKm_ADP0 = -15; Cl M; T = 298.15 K; R = 8.31445 J/(mol*K); K0 = 150 mM; K M; Mg0 = 0.001 M; dfH_ATP0 = -3619.21 kJ/mol; H M
F = 0.096484 kJ/(mol*mV); dHKh_Pi0 = 4.6; c0 = 1 M; dHKm_Pi0 = -9.5095; dHKk_ATP0 = -1; ADP_valence = -3; dHKh_ADP0 = -2; dfH_H = 0 kJ/mol; pKh_Pi0 = 6.75; pKm_ATP0 = 4.28; drG_ADP0 = -1906.13 kJ/mol; ATP0 = 10 mM
pKm_Pi0 = 1.65; J_K = 0 M/min; ATP M; J_Mg = 0 M/min; Mg M; pKk_ADP0 = 1

Initial assignments
- ATP = ATP0 * 0.001
- ADP = ADP0 * 0.001
- Pi = Pi0 * 0.001
- H = H0
- Mg = Mg0
- K = K0 * 0.001
- Cl = Cl0 * 0.001